ERAP1 protein (gene ERAP1, UniProt A7MB81, BMDBP02375)

Organism: Bos taurus
Type: enzyme
General function: Amino acid transport and metabolism

Associated metabolites
Zinc